PA28gamma-20S proteasome

Organism: Homo sapiens

Subunits:
Proteasome subunit alpha type-1 (PSMA1, UniProt P25786), EC 3.4.25.1. The proteasome is a multicatalytic proteinase complex which is characterized by its ability to cleave peptides with Arg, Phe, Tyr, Leu, and Glu adjacent to the leaving group at neutral or slightly basic pH. The proteasome has an ATP-dependent proteolytic activity. Mediates the lipopolysaccharide-induced signal transduction in the macrophage proteasome (By similarity). Might be involved in the anti-inflammatory response of macrophages during the interaction with C.albicans heat-inactivated cells (By similarity).
Proteasome subunit alpha type-2 (PSMA2, UniProt P25787), EC 3.4.25.1. The proteasome is a multicatalytic proteinase complex which is characterized by its ability to cleave peptides with Arg, Phe, Tyr, Leu, and Glu adjacent to the leaving group at neutral or slightly basic pH. The proteasome has an ATP-dependent proteolytic activity. PSMA2 may have a potential regulatory effect on another component(s) of the proteasome complex through tyrosine phosphorylation.
Proteasome subunit alpha type-3 (PSMA3, UniProt P25788), EC 3.4.25.1. The proteasome is a multicatalytic proteinase complex which is characterized by its ability to cleave peptides with Arg, Phe, Tyr, Leu, and Glu adjacent to the leaving group at neutral or slightly basic pH. The proteasome has an ATP-dependent proteolytic activity. Binds to the C-terminus of CDKN1A and thereby mediates its degradation. Negatively regulates the membrane trafficking of the cell-surface thromboxane A2 receptor (TBXA2R) isoform 2.
Proteasome subunit alpha type-4 (PSMA4, UniProt P25789), EC 3.4.25.1. The proteasome is a multicatalytic proteinase complex which is characterized by its ability to cleave peptides with Arg, Phe, Tyr, Leu, and Glu adjacent to the leaving group at neutral or slightly basic pH. The proteasome has an ATP-dependent proteolytic activity.
Proteasome subunit alpha type-5 (PSMA5, UniProt P28066), EC 3.4.25.1. The proteasome is a multicatalytic proteinase complex which is characterized by its ability to cleave peptides with Arg, Phe, Tyr, Leu, and Glu adjacent to the leaving group at neutral or slightly basic pH. The proteasome has an ATP-dependent proteolytic activity.
Proteasome subunit alpha type-6 (PSMA6, UniProt P60900), EC 3.4.25.1. The proteasome is a multicatalytic proteinase complex which is characterized by its ability to cleave peptides with Arg, Phe, Tyr, Leu, and Glu adjacent to the leaving group at neutral or slightly basic pH. The proteasome has an ATP-dependent proteolytic activity.
Proteasome subunit alpha type-7 (PSMA7, UniProt O14818), EC 3.4.25.1. The proteasome is a multicatalytic proteinase complex which is characterized by its ability to cleave peptides with Arg, Phe, Tyr, Leu, and Glu adjacent to the leaving group at neutral or slightly basic pH. The proteasome has an ATP-dependent proteolytic activity. Plays an important role in the regulation of cell proliferation or cell cycle control, transcriptional regulation, immune and stress response, cell differentiation, and apoptosis. Interacts with some important proteins involved in transcription factor regulation, cell cycle transition, viral replication and even tumor initiation and progression. Inhibits the transactivation function of HIF-1A under both normoxic and hypoxia-mimicking conditions. The interaction with EMAP2 increases the proteasome-mediated HIF-1A degradation under the hypoxic conditions. Plays a role in hepatitis C virus internal ribosome entry site-mediated translation. Mediates nuclear translocation of the androgen receptor (AR) and thereby enhances androgen-mediated transactivation. Promotes MAVS degradation and thereby negatively regulates MAVS-mediated innate immune response.
Proteasome subunit beta type-1 (PSMB1, UniProt P20618), EC 3.4.25.1. The proteasome is a multicatalytic proteinase complex which is characterized by its ability to cleave peptides with Arg, Phe, Tyr, Leu, and Glu adjacent to the leaving group at neutral or slightly basic pH. The proteasome has an ATP-dependent proteolytic activity.
Proteasome subunit beta type-2 (PSMB2, UniProt P49721), EC 3.4.25.1. The proteasome is a multicatalytic proteinase complex which is characterized by its ability to cleave peptides with Arg, Phe, Tyr, Leu, and Glu adjacent to the leaving group at neutral or slightly basic pH. The proteasome has an ATP-dependent proteolytic activity. This subunit has a trypsin-like activity.
Proteasome subunit beta type-3 (PSMB3, UniProt P49720), EC 3.4.25.1. The proteasome is a multicatalytic proteinase complex which is characterized by its ability to cleave peptides with Arg, Phe, Tyr, Leu, and Glu adjacent to the leaving group at neutral or slightly basic pH. The proteasome has an ATP-dependent proteolytic activity.
Proteasome subunit beta type-4 (PSMB4, UniProt P28070), EC 3.4.25.1. The proteasome is a multicatalytic proteinase complex which is characterized by its ability to cleave peptides with Arg, Phe, Tyr, Leu, and Glu adjacent to the leaving group at neutral or slightly basic pH. The proteasome has an ATP-dependent proteolytic activity. Mediates the lipopolysaccharide-induced signal macrophage proteasome (By similarity). SMAD1/OAZ1/PSMB4 complex mediates the degradation of the CREBBP/EP300 repressor SNIP1.
Proteasome subunit beta type-5 (PSMB5, UniProt P28074), EC 3.4.25.1. The proteasome is a multicatalytic proteinase complex which is characterized by its ability to cleave peptides with Arg, Phe, Tyr, Leu, and Glu adjacent to the leaving group at neutral or slightly basic pH. The proteasome has an ATP-dependent proteolytic activity. This unit is responsible of the chymotrypsin-like activity of the proteasome and is one of the principal target of the proteasome inhibitor bortezomib. May catalyze basal processing of intracellular antigens. Plays a role in the protection against oxidative damage through the Nrf2-ARE pathway (By similarity).
Proteasome subunit beta type-6 (PSMB6, UniProt P28072), EC 3.4.25.1. The proteasome is a multicatalytic proteinase complex which is characterized by its ability to cleave peptides with Arg, Phe, Tyr, Leu, and Glu adjacent to the leaving group at neutral or slightly basic pH. The proteasome has an ATP-dependent proteolytic activity. This unit is responsible of the peptidyl glutamyl-like activity. May catalyze basal processing of intracellular antigens.
Proteasome subunit beta type-7 (PSMB7, UniProt Q99436), EC 3.4.25.1. The proteasome is a multicatalytic proteinase complex which is characterized by its ability to cleave peptides with Arg, Phe, Tyr, Leu, and Glu adjacent to the leaving group at neutral or slightly basic pH. The proteasome has an ATP-dependent proteolytic activity. This unit is responsible of the trypsin-like activity.
Proteasome activator complex subunit 3 (PSME3, UniProt P61289). Subunit of the 11S REG-gamma (also called PA28-gamma) proteasome regulator, a doughnut-shaped homoheptamer which associates with the proteasome. 11S REG-gamma activates the trypsin-like catalytic subunit of the proteasome but inhibits the chymotrypsin-like and postglutamyl-preferring (PGPH) subunits. Facilitates the MDM2-p53/TP53 interaction which promotes ubiquitination- and MDM2-dependent proteasomal degradation of p53/TP53, limiting its accumulation and resulting in inhibited apoptosis after DNA damage. May also be involved in cell cycle regulation.